4-amylcinnamoylanthranilic acid
Rattus norvegicus, Comparative Toxicogenomics Database, MeSH C085901

4-amylcinnamoylanthranilic acid results in decreased activity of protein:
- Trpm2 (PMID 34958835)

Effects on cell and tissue processes:
- 4-amylcinnamoylanthranilic acid inhibits the reaction [Hydrogen Peroxide results in increased positive regulation of glutamate secretion], in Pars Compacta (PMID 34958835)
- 4-amylcinnamoylanthranilic acid inhibits the reaction [Hydrogen Peroxide results in increased positive regulation of neuron death], in Pars Compacta, Dopaminergic Neurons (PMID 34958835)
